Left side:
- 1,2-dihexanoylglycerol: CHEBI:177077; formula C15H28O5, charge 0; SMILES CCCCCC(=O)OCC(CO)OC(=O)CCCCC
- tetradecanoyl-CoA [myristoyl-CoA(4−)]: CHEBI:57385; formula C35H58N7O17P3S, charge -4; SMILES CCCCCCCCCCCCCC(=O)SCCNC(=O)CCNC(=O)[C@H](O)C(C)(C)COP(=O)([O-])OP(=O)([O-])OC[C@H]1O[C@@H](n2cnc3c(N)ncnc32)[C@H](O)[C@@H]1OP(=O)([O-])[O-]
Right side:
- 1,2-dihexanoyl-3-tetradecanoylglycerol [1,2-dicaproyl-3-myristoylglycerol]: CHEBI:177078; formula C29H54O6, charge 0; SMILES CCCCCCCCCCCCCC(=O)OCC(COC(=O)CCCCC)OC(=O)CCCCC
- CoA [coenzyme A(4−)]: CHEBI:57287; formula C21H32N7O16P3S, charge -4; SMILES CC(C)(COP(=O)([O-])OP(=O)([O-])OC[C@H]1O[C@@H](n2cnc3c(N)ncnc32)[C@H](O)[C@@H]1OP(=O)([O-])[O-])[C@@H](O)C(=O)NCCC(=O)NCCS
Reaction SMILES (left to right): CCCCCC(=O)OCC(CO)OC(=O)CCCCC.CCCCCCCCCCCCCC(=O)SCCNC(=O)CCNC(=O)[C@H](O)C(C)(C)COP(=O)([O-])OP(=O)([O-])OC[C@H]1O[C@@H](N2C=NC3=C2N=CN=C3N)[C@H](O)[C@@H]1OP(=O)([O-])[O-]>>CCCCCCCCCCCCCC(=O)OCC(COC(=O)CCCCC)OC(=O)CCCCC.CC(C)(COP(=O)([O-])OP(=O)([O-])OC[C@H]1O[C@@H](N2C=NC3=C2N=CN=C3N)[C@H](O)[C@@H]1OP(=O)([O-])[O-])[C@@H](O)C(=O)NCCC(=O)NCCS
Status: approved, chemically balanced.

Enzymes curated in Swiss-Prot (2 proteins, 1 organisms):
- Arabidopsis thaliana (Mouse-ear cress): PES2, Phytyl ester synthase 2, chloroplastic (Q9LW26; physiological direction left-to-right; experimental; PMID:22623494); PES1, Phytyl ester synthase 1, chloroplastic (Q9ZVN2; physiological direction left-to-right; experimental; PMID:22623494)

Literature: PMID:22623494

These participants make up RHEA:68196: 1,2-dihexanoylglycerol + tetradecanoyl-CoA = 1,2-dihexanoyl-3-tetradecanoylglycerol + CoA
Specific form of: a 1,2-diacylglycerol + a fatty acyl-CoA = a triacylglycerol + CoA (RHEA:68120)
